Reaction: phenylacetonitrile,[reduced NADPH---hemoprotein reductase]:oxygen oxidoreductase [(R)-mandelonitrile-forming]
KEGG reaction R11733

[Equation]
Phenylacetonitrile + [Reduced NADPH---hemoprotein reductase] + Oxygen <=> Mandelonitrile + [Oxidized NADPH---hemoprotein reductase] + H2O

[Compounds]
- H2O (C00001, H2O)
- Oxygen (C00007, O2)
- Mandelonitrile (C00561, C8H7NO)
- [Reduced NADPH---hemoprotein reductase] (C03024)
- [Oxidized NADPH---hemoprotein reductase] (C03161)
- Phenylacetonitrile (C16074, C8H7N)

[Substrate-product pairs]
- Mandelonitrile / Phenylacetonitrile (RC02540)

[Pathways]
- Cyanoamino acid metabolism (map00460)
- Metabolic pathways (map01100)
- Biosynthesis of secondary metabolites (map01110)

[Enzymes]
- phenylacetaldehyde oxime monooxygenase (EC 1.14.14.44)
- phenylacetonitrile alpha-monooxygenase (EC 1.14.14.77)

[Orthologs]
- phenylacetaldehyde oxime monooxygenase (CYP71AN24, K00495)

[Comment]
- the last step of three-step reaction (see R11732, R10041+R07638+R11733)

[Cross-references]
- RHEA: 52167
